Regulatory Network of Cyclic GMP-AMP Synthase-Stimulator of Interferon Genes Pathway in Viral Evasion
The Regulatory Network of Cyclic GMP-AMP Synthase-Stimulator of Interferon Genes Pathway in Viral Evasion. Tongyu Hu, et al. Front Microbiol. 2021;12:790714. PMC8711784, F2

Viral proteins induced evasion strategies by restricting the cGAS-STING axis. Several reported viral proteins dysregulate different checkpoints in the cGAS-STING pathway, such as invalidating the enzyme activity of cGAS or TBK1, obstructing STING activation, altering the modifications of key components. The corresponding viral proteins and their species are labeled in bold.

Text mining of the figure suggests these Homo sapiens genes: CGAS, TBK1, IRF3
